Organism: Homo sapiens

Receptors in cell-cell communication lists:
- NPR2 (Atrial natriuretic peptide receptor 2): listed by Baccin 2019 (via LIANA), CellCall (via LIANA), CellChatDB (via LIANA), CellChatDB v2, CellPhoneDB (via LIANA), CellTalkDB, Cellinker (via LIANA), ConnectomeDB2025, EMBRACE (via LIANA), Guide to Pharmacology (via LIANA), LIANA consensus, LRdb, NicheNet v1, NicheNet v2, OmniPath ligrecextra, Qiao 2014, Ramilowski 2015, connectomeDB2020, iTALK; NPR2 signalling; secreted signaling; KEGG: hsa04080; secreted ligand; literature supported; stimulation; PMID 29934642, 11952095, 1309330, 12709393, 1672777, 19805384, 1660465
- NPR3 (Atrial natriuretic peptide receptor 3): listed by Baccin 2019 (via LIANA), CellPhoneDB (via LIANA), CellTalkDB, Cellinker (via LIANA), ConnectomeDB2025, EMBRACE (via LIANA), LIANA consensus, LRdb, NicheNet v1, NicheNet v2, OmniPath ligrecextra, Qiao 2014, Ramilowski 2015, connectomeDB2020, iTALK; secreted ligand; literature supported; predicted; stimulation; PMID 11533490, 1309330, 1672777, 1660465
- NPR1 (Atrial natriuretic peptide receptor 1): listed by CellPhoneDB (via LIANA), CellTalkDB, ConnectomeDB2025, LIANA consensus, NicheNet v1, NicheNet v2; predicted; PMID 32103204, 39261724, 7901875

Ligand: NPPC
Protein name: C-type natriuretic peptide